Organism: Burkholderia mallei (strain ATCC 23344)

Regulator: HTH-type transcriptional regulator BetI, gene betI (BMAA0916), UniProt Q62CH6
  Function: Repressor involved in the biosynthesis of the osmoprotectant glycine betaine. It represses transcription of the choline transporter BetT and the genes of BetAB involved in the synthesis of glycine betaine (By similarity).

Sub-pathway: betaine aldehyde from choline (cytochrome c reductase route)
Step 1 of 1: Oxygen-dependent choline dehydrogenase, gene betA (BMAA0914), UniProt Q62CH8, EC 1.1.99.1, 1.2.1.8
  choline + A = betaine aldehyde + AH2 [RHEA:17433]
  betaine aldehyde + NAD(+) + H2O = glycine betaine + NADH + 2 H(+) [RHEA:15305]
  Cofactors: FAD
  Evidence for the pathway: by sequence model

Sub-pathway: betaine from betaine aldehyde
Step 1 of 1: Betaine aldehyde dehydrogenase, gene betB (BMAA0915), UniProt Q62CH7, EC 1.2.1.8
  betaine aldehyde + NAD(+) + H2O => glycine betaine + NADH + 2 H(+) [RHEA:15305]
  Cofactors: K(+)
  Function: Involved in the biosynthesis of the osmoprotectant glycine betaine. Catalyzes the irreversible oxidation of betaine aldehyde to the corresponding acid.
  Evidence for the pathway: by sequence model

Pathway: betaine biosynthesis via choline pathway (amine and polyamine biosynthesis) in Burkholderia mallei (strain ATCC 23344).
